EC 2.5.1.21: squalene synthase (BRENDA) (part 5 of 5)
Reaction: 2 (2E,6E)-farnesyl diphosphate + NAD(P)H + H+ = squalene + 2 diphosphate + NAD(P)+

Rong, Q.; Jiang, D.; Chen, Y.; Shen, Y.; Yuan, Q.; Lin, H.; Zha, L.; Zhang, Y.; Huang, L. Molecular cloning and functional analysis of squalene synthase 2(SQS2) in Salvia miltiorrhiza Bunge (2016), Front. Plant Sci., 7, 1274 .
Organisms: Salvia miltiorrhiza
Protein: sqs2 (M4H1H3)
Natural substrates and products: 2 (2E,6E)-farnesyl diphosphate + NADPH + H+ -> squalene + 2 diphosphate + NADP+ (the enzyme catalyzes the first dedicated step in the biosynthesis of sterols and other triterpenoids)
Substrates and products: 2 (2E,6E)-farnesyl diphosphate + NADPH + H+ -> squalene + 2 diphosphate + NADP+ (overall reaction)
Cofactors: NADPH
Function: metabolism (the enzyme catalyzes the first dedicated step in the biosynthesis of sterols and other triterpenoids)
Expression: up-regulated (gene expression level is higher in roots as compared to the leaves, and is up-regulated upon YEC Ag+ treatment)
Localisation: membrane (membrane-bound)
Source tissue: leaf (gene expression level is higher in roots as compared to the leaves); root (gene expression level is higher in roots as compared to the leaves)
Subunits: x * 66460, SDS-PAGE
Cloning: the truncated SmSQS2 in which 28 amino acids are deleted from the carboxy terminus was expressed as GST-Tag fusion protein in Escherichia coli BL21 (DE3)
Names used: SQS2; squalene synthase 2

Jiang, D.; Rong, Q.; Chen, Y.; Yuan, Q.; Shen, Y.; Guo, J.; Yang, Y.; Zha, L.; Wu, H.; Huang, L.; Liu, C. Molecular cloning and functional analysis of squalene synthase (SS) in Panax notoginseng (2017), Int. J. Biol. Macromol., 95, 658-666 .
Organisms: Panax notoginseng
Natural substrates and products: 2 (2E,6E)-farnesyl diphosphate + NADPH + H+ -> squalene + 2 diphosphate + NADP+ (squalene synthase catalyzes the first enzymatic step from the central isoprenoid pathway toward sterol and triterpenoid biosynthesis)
Substrates and products: 2 (2E,6E)-farnesyl diphosphate + NADPH + H+ -> squalene + 2 diphosphate + NADP+ (overall reaction)
Function: metabolism (squalene synthase catalyzes the first enzymatic step from the central isoprenoid pathway toward sterol and triterpenoid biosynthesis)
Molecular weight: 47160 Da (calculated from sequence)
pI: 6.5 (calculated from sequence)

Pattanaik, B.; Englund, E.; Nolte, N.; Lindberg, P. Introduction of a green algal squalene synthase enhances squalene accumulation in a strain of Synechocystis sp. PCC 6803 (2020), Metab. Eng. Commun., 10, e00125 .
Organisms: Botryococcus braunii
Protein: BSS (Q9SDW9)
Natural substrates and products: 2 farnesyl diphosphate + NADPH + H+ -> squalene + 2 diphosphate + NADP+
Cofactors: NADPH
Metals and ions: Ni2+ (the enzyme is induced by the addition of 0.0025 mM Ni2+)
Subunits: x * 45000, FLAG-tagged enzyme, SDS-PAGE
Cloning: expressed in Synechocystis sp. PCC 6803; heterologous expression of a squalene synthase from Botryocuccus braunii can increase squalene accumulation in a DELTAshc strain of Synechocystis
Names used: BSS

Chen, Y.; Chen, X.; Luo, G.; Zhang, X.; Lu, F.; Qiao, L.; He, W.; Li, G.; Zhang, Y. Discovery of potential inhibitors of squalene synthase from traditional Chinese medicine based on virtual screening and in vitro evaluation of lipid-lowering effect (2018), Molecules, 23, 1040 .
Organisms: Homo sapiens
Protein: FDFT1 (P37268)
Inhibitors (-): cynarin (by the combination of three different computational approaches and biological assays, cynarin is selected as a potential squalene synthase inhibitor)
Names used: SQS

Zhang, B.; Liu, Y.; Chen, M.; Feng, J.; Ma, Z.; Zhang, X.; Zhu, C. Cloning, expression analysis and functional characterization of squalene synthase (SQS) from Tripterygium wilfordii (2018), Molecules, 23, 269 .
Organisms: Tripterygium wilfordii
Protein: A0A142IKD0
Natural substrates and products: 2 (2E,6E)-farnesyl diphosphate + NADPH + H+ -> squalene + 2 diphosphate + NADP+ (the enzyme is involved in celastrol biosynthesis)
Substrates and products: 2 (2E,6E)-farnesyl diphosphate + NADPH + H+ -> squalene + 2 diphosphate + NADP+ (overall reaction)
Metals and ions: Mg2+
Function: metabolism (the enzyme is involved in celastrol biosynthesis)
Expression: up-regulated (expression is significantly up-regulated upon methyl jasmonate treatment)
Source tissue: leaf (highly expressed in roots, followed by the stems and leaves); root (highly expressed in roots, followed by the stems and leaves); stem (highly expressed in roots, followed by the stems and leaves)
Cloning: the truncated squalene synthase without the last 28 amino acids of the carboxy terminus is inductively expressed in Escherichia coli Transetta (DE3)
Names used: SQS

Macias-Alonso, M.; Andres, L.S.; Cordova-Guerrero, I.; Estolano-Cobian, A.; Diaz-Rubio, L.; Marrero, J.G. Inhibition of squalene synthase of rat liver by abietane diterpenes derivatives (2019), Nat. Prod. Res., 35, 2972-2976.
Organisms: Rattus norvegicus
Protein: Fdft1 (Q02769)
Inhibitors (-): 11,12-di-O-methylcarnosol; 11,12-diacetyl-carnosol; 7alpha-ethoxyrosmanol; 7alpha-methoxyrosmanol; carnosol; carnosol quinone; galdosol; isorosmanol; rosmadial; rosmanol; rosmaquinone
IC50: 0.0176 mM for carnosol (pH 7.4, 37°C); 0.0184 mM for 11,12-di-O-methylcarnosol (pH 7.4, 37°C); 0.0269 mM for rosmaquinone (pH 7.4, 37°C); 0.0692 mM for galdosol (pH 7.4, 37°C); 0.0802 mM for rosmanol (pH 7.4, 37°C); 0.0903 mM for isorosmanol (pH 7.4, 37°C); 0.0969 mM for rosmadial (pH 7.4, 37°C); 0.378 mM for 11,12-diacetyl-carnosol (pH 7.4, 37°C); 0.543 mM for 7alpha-methoxyrosmanol (pH 7.4, 37°C); 1.336 mM for 7alpha-ethoxyrosmanol (pH 7.4, 37°C); 1.524 mM for carnosol quinone (pH 7.4, 37°C)
Source tissue: liver
Names used: SQS

Unland, K.; Puetter, K.M.; Vorwerk, K.; van Deenen, N.; Twyman, R.M.; Pruefer, D.; Schulze Gronover, C. Functional characterization of squalene synthase and squalene epoxidase in Taraxacum koksaghyz (2018), Plant Direct, 2, e00063 .
Organisms: Taraxacum kok-saghyz
Protein: A0A3G1SVP2
Function: metabolism (the enzyme catalyzes a key steps in the biosynthesis of cyclic terpenoids)
Expression: down-regulated (expression analysis reveals the coregulation of squalene synthase TkSQS1 and squalene epoxidase TkSQE1, along with a downstream gene in the triterpene biosynthesis pathway encoding the oxidosqualene cyclase TkOSC1); up-regulated (expression analysis reveals the coregulation of squalene synthase TkSQS1 and squalene epoxidase TkSQE1, along with a downstream gene in the triterpene biosynthesis pathway encoding the oxidosqualene cyclase TkOSC1)
Localisation: endoplasmic reticulum (squalene synthase TkSQS1 and squalene epoxidase TkSQE1 proteins colocalize in the endoplasmic reticulum membrane)
Source tissue: latex (latex-predominant isoform)
Molecular weight: 47713 Da (squalene synthase TkSQS2, calculated from sequence); 47981 Da (squalene synthase TkSQS1, calculated from sequence)
pI: 8.18 (squalene synthase TkSQS1, calculated from sequence); 8.57 (squalene synthase TkSQS2, calculated from sequence)
Names used: TkSQS1; TkSQS2